Targeting alterations in the RAF-MEK pathway
Targeting alterations in the RAF-MEK pathway. Rona Yaeger, et al. Cancer Discov. ;9(3):329-341. PMC6397699, F4

Schema showing effect of different RAF inhibitors in monomeric RAF kinases (i.e. BRAFV600E) (top section) or dimeric RAF kinases (bottom section). ERK activation is strongly activated downstream of BRAFV600E, even more so than seen for RAF dimeric kinase signaling. Monomer-selective RAF inhibitors bind to the ATP site in BRAF monomers and inhibit downstream signaling. In RAF dimeric kinases, binding of drug inhibits the bound RAF protomer, but leads to a conformational change in the other protomer in the dimer pair and strong transactivation of this protomer, leading to overall increased ERK activation. Drug binding to one site of the RAF dimer pair leads to a negative cooperativity for binding to the other site, and therefore at clinical doses, only one protomer in the dimer pair binds drug. RAF dimer inhibitors are able to bind to mutant RAF monomers and dimers at equipotent doses without negative cooperativity for the second site, and therefore can inhibit mutant RAF monomers and dimers at the same dose. RAF dimer breakers bind to and inhibit BRAF monomers. In RAF dimeric kinases, these drugs act by directly disrupting dimerization, rather than binding to both protomers in the dimer pair and exhibit negative cooperativity for binding a second protomer in the dimer pair. Dimer breakers disrupt BRAF-containing dimers, but do not disrupt CRAF homodimers, where they cause transactivation of the unbound CRAF protomer.
